S-sulfanyl-L-cysteinyl-[protein] (cpd42182) in ModelSEED biochemistry

Formed in:
- Mercaptopyruvate + L-cysteinyl-[protein] <=> Pyruvate + S-sulfanyl-L-cysteinyl-[protein] (rxn54070)
Consumed in:
- ATP + Donor-H2 + S-sulfanyl-L-cysteinyl-[protein] + uridine(34) in tRNA <=> PPi + AMP + H+ + Sulfur-Acceptors + L-cysteinyl-[protein] + 2-thiouridine(34) in tRNA (rxn52389)
- ATP + Donor-H2 + S-sulfanyl-L-cysteinyl-[protein] + 5-taurinomethyluridine(34) in tRNA <=> PPi + AMP + H+ + Sulfur-Acceptors + L-cysteinyl-[protein] + 5-taurinomethyl-2-thiouridine(34) in tRNA (rxn52391)
- thioredoxin-dithiol + S-sulfanyl-L-cysteinyl-[protein] <=> H+ + H2S + trdox + L-cysteinyl-[protein] (rxn54071)